Candidate Homo sapiens genes, from OCR of the figure and alias matching: BAX, FADD, BID
Candidate Mus musculus genes, from OCR of the figure and alias matching: Fasl, Bc1, Bax, Fadd, Bid

Caption: Anticancer agents target and interfere with the intrinsic and extrinsic signaling pathways. Upon treatment with tumor cells, anticancer agents induce ROS generation which eventually leads to damage of the mitochondrial membrane. Activated Bak/Bax results in mitochondrial permeabilization. Damaged mitochondrial membrane results in the release of cyt c, which triggers the activation of caspase-mediated apoptosis. Endoplasmic reticulum (ER) stress causes the discharge of calcium ions, which activates the m-calpain caspase-mediated apoptotic pathway. ER stress release activating transcription factor 6 alpha (Atf6-α) leading to apoptosis via activation of C/EBP homologous protein (CHOP). In the extrinsic pathway, the induction of death-inducing signaling complex (DISC) associated caspase 8 with the activation of apoptosis effector protein caspase 3 as well as BH3-only pro-apoptotic protein Bid to its active form tBid subsequently stimulates the multidomain pro-apoptotic proteins (Bax/Bak) to exhibit their activities.
Paper: Interactions of multidomain pro-apoptotic and anti-apoptotic proteins in cancer cell death. Alexander Chota, et al. Oncotarget. 2021 Aug 3;12(16):1615-1626. PMC8351602, F1
Pathway figure: Intrinsic and extrinsic apoptotic signaling pathways
